CYP24A1 (1,25-dihydroxyvitamin D(3) 24-hydroxylase, mitochondrial, Q07973), Homo sapiens
============================================================

Lipid metabolism enzyme curated in SwissLipids (SLP:000001269). Curated reactions: 12.

- 2 H+ + 2 reduced [adrenodoxin] + calcidiol + O2 => (23S)-23,25-dihydroxycalciol + H2O + 2 oxidized [adrenodoxin] [RHEA:46617]
- O2 + 2 H+ + calcidiol + 2 reduced [adrenodoxin] => H2O + secalciferol + 2 oxidized [adrenodoxin] [RHEA:24969]
- calcitriol + 2 H+ + O2 + 2 reduced [adrenodoxin] => H2O + calcitetrol + 2 oxidized [adrenodoxin] [RHEA:24965]
- 2 H+ + 2 reduced [adrenodoxin] + calcitriol + O2 => H2O + 2 oxidized [adrenodoxin] + 1alpha,23S,25-trihydroxycholecalciferol [RHEA:49193]
- O2 + 2 H+ + calcitetrol + 2 reduced [adrenodoxin] => (1S)-1,25-dihydroxy-24-oxocalciol + 2 H2O + 2 oxidized [adrenodoxin] [RHEA:24973]
- O2 + 2 reduced [adrenodoxin] + secalciferol + 2 H+ => 2 oxidized [adrenodoxin] + 25-hydroxy-24-oxocalciol + 2 H2O [RHEA:49197]
- 2 H+ + O2 + 20S-hydroxycholecalciferol + 2 reduced [adrenodoxin] => H2O + 20S,24R-dihydroxycholecalciferol + 2 oxidized [adrenodoxin] [RHEA:49205]
- 2 reduced [adrenodoxin] + O2 + 2 H+ + 20S-hydroxycholecalciferol => 20S,25-dihydroxycholecalciferol + 2 oxidized [adrenodoxin] + H2O [RHEA:49213]
- 2 H+ + O2 + (1S)-1,23-dihydroxy-24,25,26,27-tetranorcalciol + 2 reduced [adrenodoxin] => (1S)-1-hydroxy-23-oxo-24,25,26,27-tetranorcalciol + 2 H2O + 2 oxidized [adrenodoxin] [RHEA:24985]
- O2 + (1S)-1-hydroxy-23-oxo-24,25,26,27-tetranorcalciol + H+ + 2 reduced [adrenodoxin] => calcitroate + H2O + 2 oxidized [adrenodoxin] [RHEA:24989]
- O2 + (1S)-1,25-dihydroxy-24-oxocalciol + 2 H+ + 2 reduced [adrenodoxin] => (1S)-1,23,25-trihydroxy-24-oxocalciol + H2O + 2 oxidized [adrenodoxin] [RHEA:24977]
- 25-hydroxy-24-oxocalciol + 2 reduced [adrenodoxin] + O2 + 2 H+ => 23S,25-dihydroxy-24-oxocholecalciferol + 2 oxidized [adrenodoxin] + H2O [RHEA:49269]